#  Deacetoxycephalosporin C synthase (Deacetoxycephalosporin C synthase, SCATT_56870, UniProt F8JTW8)

Organism: not recorded

## Reactions catalysed
Penicillin N + Oxoglutaric acid + Oxygen <=>  Deacetoxycephalosporin C + Succinate + Carbon dioxide + Water